Class: enzyme

Ligands:
1. compound 15 [PMID: 24900237] (inhibitor, inhibition; human; PMID 24900237)

Target: unc-51 like kinase 3
Family: Unc-51-like kinase (ULK) family
Genes: human ULK3; mouse Ulk3; rat Ulk3